an alpha-Neu5Ac-(2->3)-beta-D-Gal-(1->4)-beta-D-GlcNAc-(1->3)-beta-D-Gal-(1->4)-[alpha-L-Fuc-(1->3)]-beta-D-GlcNAc derivative (cpd38648) in ModelSEED biochemistry

formula C45H73N3O33R, charge -1; SMILES *O[C@@H]1O[C@H](CO)[C@@H](O[C@@H]2O[C@H](CO)[C@H](O)[C@H](O[C@@H]3O[C@H](CO)[C@@H](O[C@@H]4O[C@H](CO)[C@H](O)[C@H](O[C@]5(C(=O)[O-])C[C@H](O)[C@@H](NC(C)=O)[C@H]([C@H](O)[C@H](O)CO)O5)[C@H]4O)[C@H](O)[C@H]3NC(C)=O)[C@H]2O)[C@H](O[C@@H]2O[C@@H](C)[C@@H](O)[C@@H](O)[C@@H]2O)[C@H]1NC(C)=O

ChEBI 145343

Formed in:
- GDP-beta-L-fucose + an alpha-Neu5Ac-(2->3)-beta-D-Gal-(1->4)-beta-D-GlcNAc-(1->3)-beta-D-Gal-(1->4)-beta-D-GlcNAc derivative <=> GDP + H+ + an alpha-Neu5Ac-(2->3)-beta-D-Gal-(1->4)-beta-D-GlcNAc-(1->3)-beta-D-Gal-(1->4)-[alpha-L-Fuc-(1->3)]-beta-D-GlcNAc derivative (rxn56450)
Consumed in:
- GDP-beta-L-fucose + an alpha-Neu5Ac-(2->3)-beta-D-Gal-(1->4)-beta-D-GlcNAc-(1->3)-beta-D-Gal-(1->4)-[alpha-L-Fuc-(1->3)]-beta-D-GlcNAc derivative <=> GDP + H+ + an alpha-Neu5Ac-(2->3)-beta-D-Gal-(1->4)-[alpha-L-Fuc-(1->3)]-beta-D-GlcNAc-(1->3)-beta-D-Gal-(1->4)-[alpha-L-Fuc-(1->3)]-beta-D-GlcNAc derivative (rxn53373)